SynGO synapse annotation of Trim9
Organism: Rattus norvegicus
Type: Gene Ontology causal activity model
Rationale: Fig. 3C. Biochemical fractionation shows that TRIM9/Spring is enriched at synaptic terminals and partially associated with synaptic vesicles. Literal: "To characterize further the distribution of Spring in synaptosomes, the purified synaptosome fraction (PG3) was sub fractionated into the synaptic plasma membrane (LP1), synaptic vesicle (LP2), and cytosol (LS2) fractions (Fig. 3C). As expected, synaptophysin was highly enriched in the synaptic vesicle fraction, whereas SNAP-25 was found primarily in the synaptic plasma membrane fraction and to a lesser extent in the synaptic vesicle fraction (33). Spring was co-enriched with synaptophysin in the synaptic vesicle fraction. In addition, Spring was present in the synaptosomal cytosol fraction but was absent in the synaptic plasma membrane fraction. Together, these data suggest that Spring is enriched at synaptic terminals where it exists in a soluble form and a synaptic vesicle-associated form." Fig. 4D. Endogenous TRIM9/Spring coimmunoprecipitate SNAP-25 in rat brain. Literal: "We then performed additional coimmunoprecipitation experiments to examine the association of endogenous Spring and SNAP-25 in rat brain synaptosomes (Fig. 4D). Anti-SNAP-25 antibody, but not the mouse IgG control, was able to coimmunoprecipitate SNAP-25 and Spring from solubilized synaptosomes, indicating the existence of endogenous Spring-SNAP-25 complexes. Fig.6: "Spring competes with syntaxin 1 and VAMP2 for binding to SNAP-25." Fig.7: "Association of Spring with SNAP-25 abolishes the ability of SNAP-25 to interact with other SNAREs" Note: since the data in Fig.8 involves PC12 cells I refrained from making the annotation for a role of TRIM9/Spring in SV exocytosis.. Experimental description: Rat brains were used for the biochemical experiments Literal from M&M "Subcellular Fractionations-Subcellular fractionations of rat brain into membrane and cytosol fractions were performed as described (16)." "Fordetection of endogenous Spring-SNAP-25 complexes, the clarified supernatant of solubilized P2 synaptosome fraction was subjected to immunoprecipitation by anti-SNAP-25 antibody (SMI81) or control mouse IgG." - Overexpressed TRIM9/Spring is of rat species: "For cloning of full-length Spring, a partial Spring cDNA probe from the prey clone was used to screen a rat hippocampal cDNA library in λZAPII (Stratagene), according to standard procedures (17)."
Gene products: Trim9

Annotated activities:
1. activity of Trim9 [PMID 11524423]
   occurs in: synaptic vesicle (part of brain) [PMID 11524423]